Pathway: polypeptide chain elongation
Organism: Bordetella avium (strain 197N)

Class: Protein biosynthesis

Member: Elongation factor P, gene efp (BAV2518), UniProt Q2KXA0
  Location: Cytoplasm
  Function: Involved in peptide bond synthesis. Stimulates efficient translation and peptide-bond synthesis on native or reconstituted 70S ribosomes in vitro. Probably functions indirectly by altering the affinity of the ribosome for aminoacyl-tRNA, thus increasing their reactivity as acceptors for peptidyl transferase.
  Evidence for the pathway: by sequence model
